# SHOC2-KRAS-PPP1CA complex
Organism: Homo sapiens
Complex Portal accession: CPX-26355
Also called: SKP complex; KIAA0862-RASK2-PPP1CA complex; SHOC2-KRAS2-PPP1A complex
Assembly: Heterotrimer

Holophosphatase complex which dephosphorylates members of RAF family proteins, RAF1 (P04049), BRAF (P15056) and ARAF (P10398) at key inhibitory phosphorylation sites Ser-259, Ser-365 and Ser-214, respectively, while eliminating inhibitory phosphorylation on RAF family proteins to potentiate MAPK signalling. Functions as a key regulator of RTK-RAS signalling, a pathway which regulates cell proliferation and survival through the MAP kinase cascade. Mutations mapped to protein-protein interfaces in the complex impair complex formation and stabilization. Gain-of-function and loss-of-function mutations in SHOC2 are linked to driving RASopathy and RAS-driven cancers including colorectal cancers.

Properties: Tripartite molecular structure in which a crescent-shaped SHOC2 acts as a scaffolding component to bind PPP1CA and KRAS through its Leucine-rich repeat region, and SHOC2 further interacts with a cryptic RVxF binding pocket in the N-terminal disordered region of PPP1CA. Initial complex formation is mediated by SHOC2-PPP1CA interactions and is stabilized by binding of GTP-loaded KRAS. KRAS activation leads to membrane localization of the SKP complex and dephosphorylation of RAF family proteins. KRAS binds SHOC2 with lower affinity than MRAS (O14807), and while MRAS can outcompete KRAS interactions with SHOC2, the interaction sites and dephosphorylation sites on RAF family members are conserved.

Gene Ontology: protein serine/threonine phosphatase activity (GO:0004722); positive regulation of Ras protein signal transduction (GO:0046579); protein phosphatase type 1 complex (GO:0000164)

Components:
1. manganese(2+) (CHEBI:29035), 2 copies
2. GTP(4-) (CHEBI:37565), 1 copy
3. KRAS (GTPase KRas, UniProt P01116), 1 copy
4. PPP1CA (Serine/threonine-protein phosphatase PP1-alpha catalytic subunit, UniProt P62136), 1 copy
5. SHOC2 (Leucine-rich repeat protein SHOC-2, UniProt Q9UQ13), 1 copy

Disease: RASopathy [EFO:1001502]: Developmental syndrome caused by germline mutations in genes that alter the RAS subfamily and mitogen-activated protein kinases that control signal transduction. Known rasopathies include Noonan syndrome, LEOPARD syndrome, Colstello syndrome, neurofibromatosis type 1 and autoimmune lymphoproliferative syndrome. RASopathy syndromes are characterized by congenital cardiac, skeletal, and cognitive deficits.; Cancer [MONDO:0004992]: A tumor composed of atypical neoplastic, often pleomorphic cells that invade other tissues. Malignant neoplasms often metastasize to distant anatomic sites and may recur after excision. The most common malignant neoplasms are carcinomas (adenocarcinomas or squamous cell carcinomas), Hodgkin and non-Hodgkin lymphomas, leukemias, melanomas, and sarcomas.
EC: 3.6.5.2, 3.1.3.16
Rhea reactions: RHEA:47004, RHEA:20629, RHEA:19669
Evidence: physical interaction evidence used in manual assertion (ECO:0000353); intact:EBI-61184315
References: PMID 35830882, PMID 35768504, PMID 35831509, PMID 36175670, PMID 28162770